A glycan

Properties
Composition: (CMP)1

Reactions
CMP-N-acetylneuraminate + G00393 <=> this glycan + G00251 (R05905, EC 2.4.3.1)
CMP-N-acetylneuraminate + G00837 <=> this glycan + G00251 (R05906, EC 2.4.3.1)
CMP-N-acetylneuraminate + Tn antigen <=> this glycan + Sialyl-Tn antigen (R05911, EC 2.4.3.3)
CMP-N-acetylneuraminate + Thomsen-Friedenreich antigen <=> this glycan + Sialyl T antigen (R05913, EC 2.4.3.4)
CMP-N-acetylneuraminate + Sialyl T antigen <=> this glycan + G00027 (R05914, EC 2.4.3.3, 2.4.3.7)
CMP-N-acetylneuraminate + Lactosylceramide <=> this glycan + GM3 (R05937, EC 2.4.3.9)
CMP-N-acetylneuraminate + GM3 <=> this glycan + GD3 (R05940, EC 2.4.3.8)
CMP-N-acetylneuraminate + GM1 <=> this glycan + GD1a (R05942, EC 2.4.3.2, 2.4.99.2)
CMP-N-acetylneuraminate + GD1a <=> this glycan + GT1a (R05943, EC 2.4.3.-)
CMP-N-acetylneuraminate + GD1a <=> this glycan + GT1aalpha (R05945)
CMP-N-acetylneuraminate + GD3 <=> this glycan + GT3 (R05947, EC 2.4.3.8)
CMP-N-acetylneuraminate + GD1b <=> this glycan + GT1b (R05949, EC 2.4.3.2)
CMP-N-acetylneuraminate + GT1b <=> this glycan + GQ1b (R05950, EC 2.4.99.-)
CMP-N-acetylneuraminate + GT1b <=> this glycan + GQ1balpha (R05951)
CMP-N-acetylneuraminate + GT1c <=> this glycan + GQ1c (R05954, EC 2.4.3.-)
CMP-N-acetylneuraminate + GQ1c <=> this glycan + GP1c (R05955, EC 2.4.99.-)
CMP-N-acetylneuraminate + Asialo-GM1 <=> this glycan + GM1b (R05957, EC 2.4.3.2)
CMP-N-acetylneuraminate + GM1b <=> this glycan + GD1c (R05958)
CMP-N-acetylneuraminate + GM1b <=> this glycan + GD1a (R05959, EC 2.4.3.7)
CMP-N-acetylneuraminate + Galactosylgloboside <=> this glycan + Monosialylgalactosylgloboside (R05967, EC 2.4.3.2)
2 CMP-N-acetylneuraminate + G00017 <=> 2 this glycan + DS 3 (R05990, EC 2.4.3.1)
CMP-N-acetylneuraminate + GT1a <=> this glycan + GQ1b (R05995, EC 2.4.3.8)
CMP-N-acetylneuraminate + GD1a <=> this glycan + GT1b (R06000, EC 2.4.3.8)
CMP-N-acetylneuraminate + Asialo-GM1 <=> this glycan + GM1 (R06003, EC 2.4.3.9)
CMP-N-acetylneuraminate + GM1 <=> this glycan + GD1b (R06005, EC 2.4.3.8)
CMP-N-acetylneuraminate + GA2 <=> this glycan + GM2 (R06007, EC 2.4.3.9)
CMP-N-acetylneuraminate + GM2 <=> this glycan + GD2 (R06009, EC 2.4.3.8)
CMP-N-acetylneuraminate + Paragloboside <=> this glycan + Sialyl-3-paragloboside (R06026, EC 2.4.3.6)
CMP-N-acetylneuraminate + Sialyl-3-paragloboside <=> this glycan + 3',8'-LD1 (R06032, EC 2.4.3.8)
CMP-N-acetylneuraminate + nLc6Cer <=> this glycan + VI3NeuAc-nLc6Cer (R06037, EC 2.4.3.6)
Lactosylceramide + CMP-N-acetylneuraminate <=> GM3 + this glycan (R06121, EC 2.4.3.1)
CMP-N-acetylneuraminate + Lc4Cer <=> this glycan + 3'-isoLM1 (R06153, EC 2.4.3.6)
N-Acetyllactosamine + CMP-N-acetylneuraminate <=> 6'-Sialyllactosamine + this glycan (R06188, EC 2.4.3.1)
CMP-N-acetylneuraminate + Paragloboside <=> this glycan + Sialyl-6-paragloboside (R06215, EC 2.4.3.-)
CMP-N-acetylneuraminate + nLc6Cer <=> this glycan + VI6NeuAc-nLc6Cer (R06216, EC 2.4.3.-)
CMP-N-acetylneuraminate + V3Fuc-nLc6Cer <=> this glycan + G00091 (R06232, EC 2.4.3.-)
CMP-N-acetylneuraminate + G04854 <=> this glycan + G04461 (R06273, EC 2.4.3.3)
CMP-N-acetylneuraminate + G04461 <=> this glycan + G04135 (R06274, EC 2.4.99.-)
CMP-N-acetylneuraminate + G13054 <=> this glycan + G05914 (R09297, EC 2.4.3.6)
CMP-N-acetylneuraminate + G13054 <=> this glycan + G10982 (R09298, EC 2.4.3.1)
Phospho-core M3 + CDP-ribitol <=> G13093 + this glycan (R12294, EC 2.7.8.-)
G13093 + CDP-ribitol <=> G13094 + this glycan (R12295, EC 2.7.8.-)
CMP-N-acetylneuraminate + Thomsen-Friedenreich antigen <=> this glycan + G10794 (R12704, EC 2.4.3.3)
Monosialylgalactosylgloboside + CMP-N-acetylneuraminate <=> V3(NeuAc)2-Gb5Cer + this glycan (R13175, EC 2.4.3.8)
CMP-N-acetylneuraminate + G13351 <=> this glycan + G13352 (R13392)

This glycan is CMP.
KEGG glycan G10621
Also called: Cytidine 5'-monophosphate; Cytidylic acid; (CMP)1

Comment
Same as: C00055
